Protein complexes predicted from mass spectrometry experiments, hu.MAP 3.0, confidence level 1 of 6 (1 is the highest)
Organism: Homo sapiens

Complex 02680.1: CLEC2B, GABRQ
Complex 02681.1: AMH, AMHR2
Complex 02682.1: OPTC, PCSK1N
Complex 02683.1: EEF1AKMT4-ECE2, RCOR2, PHF21A, RCOR3
Complex 02684.1: CLK2, GPALPP1, SRSF12
Complex 02685.1: EPX, OR13C3
Complex 02686.1: NUCB1, PRXL2B
Complex 02687.1: ODF2, TCF24, ODAD1
Complex 02688.1: MAP3K21, PANK2
Complex 02689.1: FAM133B, SPOUT1
Complex 02690.1: TIPARP, DTX2
Complex 02691.1: LMX1B, LMO1, LHX1, LHX2, ISL1, LMO4, SSBP2, LDB1, LHX4, ISL2, SSBP4, SSBP3, IDI2, LHX9, LHX3, LHX6
Complex 02692.1: TIMP3, SEL1L
Complex 02693.1: ATF7IP2, STRA6
Complex 02694.1: NECTIN4, C6orf62
Complex 02695.1: GFPT2, GFPT1, SIRT6
Complex 02696.1: ATAD3C, DKK3, PLEKHH1
Complex 02697.1: TGM4, GAB2
Complex 02698.1: SETD1A, CXXC1
Complex 02699.1: INSYN1, C1orf122, SLAMF9, OSBPL1A, CTNNAL1
Complex 02700.1: ADCY3, CLCN3
Complex 02701.1: F10, SFTPC, PTGS1, DDR1, ADGRA3, B3GNT4, PLXND1
Complex 02702.1: HOMER2, HOMER3
Complex 02703.1: CSF3, PTPRJ, ALCAM, PTGFRN, MRC2, ENPP4
Complex 02704.1: RALBP1, REPS2, KIFC1
Complex 02705.1: STK25, TAOK1, PGCKA1, PDCD10, STK26, CAB39, STK24
Complex 02706.1: HPS6, HPS5
Complex 02707.1: ABCA9, ABCA10
Complex 02708.1: GGA2, GGA1
Complex 02709.1: BICDL2, SYNM, SYNC
Complex 02710.1: JCHAIN, PIGR, LYZ, C6orf58, MUC7, ZG16B
Complex 02711.1: CALCA, DLX6
Complex 02712.1: GLRB, DNAJA4, TCTN2, PGAP6
Complex 02713.1: BRPF1, ING5, KAT6A
Complex 02714.1: HYI, ZNF319
Complex 02715.1: PMEL, SLC40A1, PEMT
Complex 02716.1: MCIDAS, GMNN
Complex 02717.1: ACTA2, ACTBL2, LRRC20
Complex 02718.1: NDUFS6, MT-ND3, TRIT1
Complex 02719.1: TMEM176B, OPRPN
